Model of PfEMP1 export

Organism: Plasmodium falciparum 3D7
Source: Malaria Parasite Metabolic Pathways (MPMP)

Category: Physiology > Protein Export

Roles in the map and the genes that fill them:
- EXP2: PF3D7_1471100 (exported protein 2)
- EXP3: PF3D7_1024800 (exported protein 3)
- GRP94: PF3D7_1222300 (endoplasmin, putative)
- HSP101: PF3D7_1116800 (heat shock protein 101 chaperone protein ClpB2)
- MAHRP1: PF3D7_1370300 (membrane associated histidine-rich protein)
- MAHRP2: PF3D7_1353200 (membrane associated histidine-rich protein 2)
- PDI-11 (EC 5.3.4.1): PF3D7_1134100 (protein disulfide isomerase, putative)
- Pfj2: PF3D7_1108700 (heat shock protein 40, type ii)
- PIESP2: PF3D7_0501200 (parasite-infected erythrocyte surface protein)
- PTEX150: PF3D7_1436300 (translocon component PTEX150)
- PTP1: PF3D7_0202200 (EMP1-trafficking protein)
- PTP5: PF3D7_1302000 (EMP1-trafficking protein)
- PV1: PF3D7_1129100 (parasitophorous vacuolar protein 1)
- PV2: PF3D7_1226900 (parasitophorous vacuolar protein 2)
- REX1: PF3D7_0935900 (ring-exported protein 1)
- SBP1: PF3D7_0501300 (skeleton-binding protein 1)
- SEC61: PF3D7_1346100 (protein transport protein SEC61 subunit alpha)
- SEC62: PF3D7_1438100 (secretory complex protein 62)
- SEC63: PF3D7_1318800 (translocation protein SEC63)
